Target: ZSWIM4
Organism: Homo sapiens
Identifier: Q9H7M6
Protein name: Zinc finger SWIM domain-containing protein 4

Regulation collected from pathway and interaction resources:
AR (Androgen receptor) regulates transcription of ZSWIM4 [HTRIdb; PMID 20610535]

Intercellular roles and location: intracellular